GNB1-DT (Homo sapiens): relations recorded in Comparative Toxicogenomics Database

GNB1-DT is affected by bisphenol A [PMID 33670352].